Myocardial morphogenesis and heart function enabled by rbfox1 and rbfox2 Drer
Organism: Danio rerio
Type: Gene Ontology causal activity model

Activities:
1. activity of rbfox1 [mutant phenotype: PMID 36198703]
   is causally upstream of or within left ventricular cardiac muscle tissue morphogenesis [mutant phenotype: PMID 36198703]

2. activity of rbfox2 [mutant phenotype: PMID 36198703]
   is causally upstream of or within left ventricular cardiac muscle tissue morphogenesis [mutant phenotype: PMID 36198703]

Gene products: rbfox1, rbfox2